MRPS27: innate immunity interactions
Curated in InnateDB. Organism: Homo sapiens.

MRPS27 interacts with ELAVL1 (physical association; MRPS27 rna). anti bait coimmunoprecipitation, epithelial cell, cervical cell line, PMID 19322201
ZNF707 interacts with MRPS27 (physical association). anti tag coimmunoprecipitation, epithelial cell, embryonic kidney cell line, PMID 26186194